Curated chemical-gene interactions, Comparative Toxicogenomics Database (part 1 of 2)
Organism: Rattus norvegicus

The compound results in increased expression of mRNA:
- Abcc2, Acad9, Acly, Atm, Atp8b1, Cyp2b2, Cyp2c11, Cyp3a2, Dlat, Dnajb1, Eif2ak3, Fasn, Gpd1, Hspb8, Mdm2, Nploc4, Por, Ppargc1a, Stbd1, Ugt1a1, Ugt2b1 (PMID 29038839)
- Abcb1a, Abcb1b, Ahr, Aldh1a1, Ces2c, Cyp1a1, Cyp2b1, Cyp2b15, Cyp2c6, Cyp3a23-3a1, Cyp4b1, Ephx1, Gsr, Gstm1, Gstm2, Gstp1, Hsd17b2, Mthfr, Nqo1 (PMID 25182419)
- Apoe, Cyp11b2, Ldlr (PMID 28454766)

The compound results in decreased expression of mRNA:
- Ces1e, Egr1, Ehd1, Gpc1, Plin2 (PMID 28454766)
- Adh1c (PMID 29038839)
- Chst1 (PMID 25182419)

The compound results in increased activity of protein:
- Cyp2b1, Cyp3a23-3a1 (PMID 25182419)
- Cyp1a1 (PMID 29038839)

Interactions in context:
- [cyproconazole co-treated with the compound co-treated with prochloraz] results in increased expression of ABCB11 mRNA (PMID 29038839)
- [cyproconazole co-treated with the compound] results in increased expression of ABCB11 mRNA (PMID 29038839)
- [cyproconazole co-treated with the compound co-treated with prochloraz] results in increased expression of ABCB1A mRNA (PMID 29038839)
- [cyproconazole co-treated with the compound] results in increased expression of ABCB1A mRNA (PMID 29038839)
- [cyproconazole co-treated with the compound co-treated with prochloraz] results in increased expression of ABCC2 mRNA (PMID 29038839)
- [cyproconazole co-treated with the compound co-treated with prochloraz] results in increased expression of ABCC3 mRNA (PMID 29038839)
- [cyproconazole co-treated with the compound] results in increased expression of ABCC3 mRNA (PMID 29038839)
- [cyproconazole co-treated with the compound] results in increased expression of ABL1 mRNA (PMID 29038839)
- [cyproconazole co-treated with the compound] results in increased expression of ACAT2 mRNA (PMID 29038839)
- [cyproconazole co-treated with the compound co-treated with prochloraz] results in increased expression of ACO1 mRNA (PMID 29038839)
- [cyproconazole co-treated with the compound] results in increased expression of ACO1 mRNA (PMID 29038839)
- [cyproconazole co-treated with the compound co-treated with prochloraz] results in increased expression of ACOT3 mRNA (PMID 29038839)
- [cyproconazole co-treated with the compound co-treated with prochloraz] results in increased expression of ACOT9 mRNA (PMID 29038839)
- [Dibutyl Phthalate co-treated with Diethylhexyl Phthalate co-treated with vinclozolin co-treated with prochloraz co-treated with procymidone co-treated with Linuron co-treated with the compound co-treated with Dichlorodiphenyl Dichloroethylene] results in decreased expression of ACTN1 mRNA (PMID 25607892)
- [cyproconazole co-treated with the compound co-treated with prochloraz] results in increased expression of ALDH1A1 mRNA (PMID 29038839)
- [cyproconazole co-treated with the compound] results in increased expression of ALDH1A1 mRNA (PMID 29038839)
- [cyproconazole co-treated with the compound co-treated with prochloraz] results in increased expression of APEX1 mRNA (PMID 29038839)
- [cyproconazole co-treated with the compound] results in increased expression of APEX1 mRNA (PMID 29038839)
- [cyproconazole co-treated with the compound] results in increased expression of APOF mRNA (PMID 29038839)
- [cyproconazole co-treated with the compound co-treated with prochloraz] results in increased expression of ASNS mRNA (PMID 29038839)
- [cyproconazole co-treated with the compound] results in increased expression of ATF6 mRNA (PMID 29038839)
- [cyproconazole co-treated with the compound] results in increased expression of ATM mRNA (PMID 29038839)
- [cyproconazole co-treated with the compound] results in increased expression of ATP8B1 mRNA (PMID 29038839)
- [Dibutyl Phthalate co-treated with Diethylhexyl Phthalate co-treated with vinclozolin co-treated with prochloraz co-treated with procymidone co-treated with Linuron co-treated with the compound co-treated with Dichlorodiphenyl Dichloroethylene] results in decreased expression of BACE1 mRNA (PMID 25607892)
- [Dibutyl Phthalate co-treated with Diethylhexyl Phthalate co-treated with vinclozolin co-treated with prochloraz co-treated with procymidone co-treated with Linuron co-treated with the compound co-treated with Dichlorodiphenyl Dichloroethylene] results in increased expression of BACE2 mRNA (PMID 25607892)
- [Dibutyl Phthalate co-treated with Diethylhexyl Phthalate co-treated with vinclozolin co-treated with prochloraz co-treated with procymidone co-treated with Linuron co-treated with the compound co-treated with Dichlorodiphenyl Dichloroethylene] results in decreased expression of BDNF mRNA (PMID 25607892)
- [Dibutyl Phthalate co-treated with Diethylhexyl Phthalate co-treated with vinclozolin co-treated with prochloraz co-treated with procymidone co-treated with Linuron co-treated with the compound co-treated with Dichlorodiphenyl Dichloroethylene] results in increased expression of BSN mRNA (PMID 25607892)
- [Dibutyl Phthalate co-treated with Diethylhexyl Phthalate co-treated with vinclozolin co-treated with prochloraz co-treated with procymidone co-treated with Linuron co-treated with the compound co-treated with Dichlorodiphenyl Dichloroethylene] results in increased expression of CACNA1A mRNA (PMID 25607892)
- [Dibutyl Phthalate co-treated with Diethylhexyl Phthalate co-treated with vinclozolin co-treated with prochloraz co-treated with procymidone co-treated with Linuron co-treated with the compound co-treated with Dichlorodiphenyl Dichloroethylene] results in increased expression of CACNA1B mRNA (PMID 25607892)
- [Dibutyl Phthalate co-treated with Diethylhexyl Phthalate co-treated with vinclozolin co-treated with prochloraz co-treated with procymidone co-treated with Linuron co-treated with the compound co-treated with Dichlorodiphenyl Dichloroethylene] results in increased expression of CACNA1C mRNA (PMID 25607892)
- [Dibutyl Phthalate co-treated with Diethylhexyl Phthalate co-treated with vinclozolin co-treated with prochloraz co-treated with procymidone co-treated with Linuron co-treated with the compound co-treated with Dichlorodiphenyl Dichloroethylene] results in increased expression of CACNA1D mRNA (PMID 25607892)
- [Dibutyl Phthalate co-treated with Diethylhexyl Phthalate co-treated with vinclozolin co-treated with prochloraz co-treated with procymidone co-treated with Linuron co-treated with the compound co-treated with Dichlorodiphenyl Dichloroethylene] results in increased expression of CACNA1G mRNA (PMID 25607892)
- [Dibutyl Phthalate co-treated with Diethylhexyl Phthalate co-treated with vinclozolin co-treated with prochloraz co-treated with procymidone co-treated with Linuron co-treated with the compound co-treated with Dichlorodiphenyl Dichloroethylene] results in decreased expression of CACNA1I mRNA (PMID 25607892)
- [Dibutyl Phthalate co-treated with Diethylhexyl Phthalate co-treated with vinclozolin co-treated with prochloraz co-treated with procymidone co-treated with Linuron co-treated with the compound co-treated with Dichlorodiphenyl Dichloroethylene] affects the expression of CACNA2D3 mRNA (PMID 25607892)
- [Dibutyl Phthalate co-treated with Diethylhexyl Phthalate co-treated with vinclozolin co-treated with prochloraz co-treated with procymidone co-treated with Linuron co-treated with the compound co-treated with Dichlorodiphenyl Dichloroethylene] results in increased expression of CACNB1 mRNA (PMID 25607892)
- [Dibutyl Phthalate co-treated with Diethylhexyl Phthalate co-treated with vinclozolin co-treated with prochloraz co-treated with procymidone co-treated with Linuron co-treated with the compound co-treated with Dichlorodiphenyl Dichloroethylene] results in increased expression of CACNB3 mRNA (PMID 25607892)
- [Dibutyl Phthalate co-treated with Diethylhexyl Phthalate co-treated with vinclozolin co-treated with prochloraz co-treated with procymidone co-treated with Linuron co-treated with the compound co-treated with Dichlorodiphenyl Dichloroethylene] results in decreased expression of CACNG2 mRNA (PMID 25607892)
- [Dibutyl Phthalate co-treated with Diethylhexyl Phthalate co-treated with vinclozolin co-treated with prochloraz co-treated with procymidone co-treated with Linuron co-treated with the compound co-treated with Dichlorodiphenyl Dichloroethylene] results in decreased expression of CACNG6 mRNA (PMID 25607892)
- [Dibutyl Phthalate co-treated with Diethylhexyl Phthalate co-treated with vinclozolin co-treated with prochloraz co-treated with procymidone co-treated with Linuron co-treated with the compound co-treated with Dichlorodiphenyl Dichloroethylene] results in increased expression of CACNG7 mRNA (PMID 25607892)
- [Dibutyl Phthalate co-treated with Diethylhexyl Phthalate co-treated with vinclozolin co-treated with prochloraz co-treated with procymidone co-treated with Linuron co-treated with the compound co-treated with Dichlorodiphenyl Dichloroethylene] results in decreased expression of CADM1 mRNA (PMID 25607892)
- [Dibutyl Phthalate co-treated with Diethylhexyl Phthalate co-treated with vinclozolin co-treated with prochloraz co-treated with procymidone co-treated with Linuron co-treated with the compound co-treated with Dichlorodiphenyl Dichloroethylene] results in increased expression of CAMK2B mRNA (PMID 25607892)
- [Dibutyl Phthalate co-treated with Diethylhexyl Phthalate co-treated with vinclozolin co-treated with prochloraz co-treated with procymidone co-treated with Linuron co-treated with the compound co-treated with Dichlorodiphenyl Dichloroethylene] affects the expression of CAMK2G mRNA (PMID 25607892)
- [cyproconazole co-treated with the compound] results in increased expression of CASP7 mRNA (PMID 29038839)
- [cyproconazole co-treated with the compound co-treated with prochloraz] results in increased expression of CD36 mRNA (PMID 29038839)
- [Dibutyl Phthalate co-treated with Diethylhexyl Phthalate co-treated with vinclozolin co-treated with prochloraz co-treated with procymidone co-treated with Linuron co-treated with the compound co-treated with Dichlorodiphenyl Dichloroethylene] results in decreased expression of CD44 mRNA (PMID 25607892)
- [Dibutyl Phthalate co-treated with Diethylhexyl Phthalate co-treated with vinclozolin co-treated with prochloraz co-treated with procymidone co-treated with Linuron co-treated with the compound co-treated with Dichlorodiphenyl Dichloroethylene] results in increased expression of CD81 mRNA (PMID 25607892)
- [cyproconazole co-treated with the compound co-treated with prochloraz] results in decreased expression of CDKN1A mRNA (PMID 29038839)
- [cyproconazole co-treated with the compound] results in decreased expression of CDKN1A mRNA (PMID 29038839)
- [cyproconazole co-treated with the compound co-treated with prochloraz] results in increased expression of CES2C mRNA (PMID 29038839)
- [cyproconazole co-treated with the compound] results in increased expression of CES2C mRNA (PMID 29038839)
- [Dibutyl Phthalate co-treated with Diethylhexyl Phthalate co-treated with vinclozolin co-treated with prochloraz co-treated with procymidone co-treated with Linuron co-treated with the compound co-treated with Dichlorodiphenyl Dichloroethylene] results in increased expression of CHGA mRNA (PMID 25607892)
- [cyproconazole co-treated with the compound] results in increased expression of COMT mRNA (PMID 29038839)
- [cyproconazole co-treated with the compound co-treated with prochloraz] results in increased expression of CPT2 mRNA (PMID 29038839)
- [cyproconazole co-treated with the compound] results in increased expression of CTSE mRNA (PMID 29038839)
- [cyproconazole co-treated with the compound co-treated with prochloraz] results in decreased expression of CYP11B1 mRNA (PMID 28454766)
- [Dibutyl Phthalate co-treated with Diethylhexyl Phthalate co-treated with vinclozolin co-treated with prochloraz co-treated with procymidone co-treated with Linuron co-treated with the compound co-treated with Dichlorodiphenyl Dichloroethylene] results in decreased expression of CYP19A1 mRNA (PMID 25607892)
- [the compound co-treated with cyproconazole] results in increased activity of CYP1A1 protein (PMID 29038839)
- [the compound co-treated with cyproconazole] results in increased expression of CYP1A1 mRNA (PMID 29038839)
- [prochloraz co-treated with the compound co-treated with cyproconazole] results in increased activity of CYP1A1 protein (PMID 29038839)
- [prochloraz co-treated with the compound co-treated with cyproconazole] results in increased expression of CYP1A1 mRNA (PMID 29038839)
- [cyproconazole co-treated with the compound] results in increased expression of CYP2B1 mRNA (PMID 29038839)
- [the compound co-treated with cyproconazole] results in increased activity of CYP2B1 protein (PMID 29038839)
- [prochloraz co-treated with the compound co-treated with cyproconazole] results in increased activity of CYP2B1 protein (PMID 29038839)
- [prochloraz co-treated with the compound co-treated with cyproconazole] results in increased expression of CYP2B1 mRNA (PMID 29038839)
- [cyproconazole co-treated with the compound co-treated with prochloraz] results in increased expression of CYP2B2 mRNA (PMID 29038839)
- [cyproconazole co-treated with the compound] results in increased expression of CYP2B2 mRNA (PMID 29038839)
- [cyproconazole co-treated with the compound] results in increased expression of CYP2E1 mRNA (PMID 29038839)
- [cyproconazole co-treated with the compound co-treated with prochloraz] results in increased expression of CYP3A2 mRNA (PMID 29038839)
- [cyproconazole co-treated with the compound] results in increased expression of CYP3A2 mRNA (PMID 29038839)
- [cyproconazole co-treated with the compound] results in increased expression of CYP3A23-3A1 mRNA (PMID 29038839)
- [the compound co-treated with cyproconazole] results in increased activity of CYP3A23-3A1 protein (PMID 29038839)
- [prochloraz co-treated with cyproconazole co-treated with the compound] results in increased expression of CYP3A23-3A1 mRNA (PMID 29038839)
- [prochloraz co-treated with the compound co-treated with cyproconazole] results in increased activity of CYP3A23-3A1 protein (PMID 29038839)
- [cyproconazole co-treated with the compound] results in increased expression of CYP7A1 mRNA (PMID 29038839)
- [Dibutyl Phthalate co-treated with Diethylhexyl Phthalate co-treated with vinclozolin co-treated with prochloraz co-treated with procymidone co-treated with Linuron co-treated with the compound co-treated with Dichlorodiphenyl Dichloroethylene] results in decreased expression of DCC mRNA (PMID 25607892)
- [cyproconazole co-treated with the compound] results in increased expression of DIABLO mRNA (PMID 29038839)
- [Dibutyl Phthalate co-treated with Diethylhexyl Phthalate co-treated with vinclozolin co-treated with prochloraz co-treated with procymidone co-treated with Linuron co-treated with the compound co-treated with Dichlorodiphenyl Dichloroethylene] results in decreased expression of DLG1 mRNA (PMID 25607892)
- [Dibutyl Phthalate co-treated with Diethylhexyl Phthalate co-treated with vinclozolin co-treated with prochloraz co-treated with procymidone co-treated with Linuron co-treated with the compound co-treated with Dichlorodiphenyl Dichloroethylene] affects the expression of DLG4 mRNA (PMID 25607892)
- [Dibutyl Phthalate co-treated with Diethylhexyl Phthalate co-treated with vinclozolin co-treated with prochloraz co-treated with procymidone co-treated with Linuron co-treated with the compound co-treated with Dichlorodiphenyl Dichloroethylene] results in increased expression of DLG4 mRNA (PMID 25607892)
- [Dibutyl Phthalate co-treated with Diethylhexyl Phthalate co-treated with vinclozolin co-treated with prochloraz co-treated with procymidone co-treated with Linuron co-treated with the compound co-treated with Dichlorodiphenyl Dichloroethylene] results in increased expression of DLGAP3 mRNA (PMID 25607892)
- [Dibutyl Phthalate co-treated with Diethylhexyl Phthalate co-treated with vinclozolin co-treated with prochloraz co-treated with procymidone co-treated with Linuron co-treated with the compound co-treated with Dichlorodiphenyl Dichloroethylene] results in increased expression of DLGAP4 mRNA (PMID 25607892)
- [Dibutyl Phthalate co-treated with Diethylhexyl Phthalate co-treated with vinclozolin co-treated with prochloraz co-treated with procymidone co-treated with Linuron co-treated with the compound co-treated with Dichlorodiphenyl Dichloroethylene] results in increased expression of DOC2A mRNA (PMID 25607892)
- [Dibutyl Phthalate co-treated with Diethylhexyl Phthalate co-treated with vinclozolin co-treated with prochloraz co-treated with procymidone co-treated with Linuron co-treated with the compound co-treated with Dichlorodiphenyl Dichloroethylene] results in decreased expression of DPP10 mRNA (PMID 25607892)
- [Dibutyl Phthalate co-treated with Diethylhexyl Phthalate co-treated with vinclozolin co-treated with prochloraz co-treated with procymidone co-treated with Linuron co-treated with the compound co-treated with Dichlorodiphenyl Dichloroethylene] results in increased expression of DPP6 mRNA (PMID 25607892)
- [Dibutyl Phthalate co-treated with Diethylhexyl Phthalate co-treated with vinclozolin co-treated with prochloraz co-treated with procymidone co-treated with Linuron co-treated with the compound co-treated with Dichlorodiphenyl Dichloroethylene] results in decreased expression of DPYD mRNA (PMID 25607892)
- [Dibutyl Phthalate co-treated with Diethylhexyl Phthalate co-treated with vinclozolin co-treated with prochloraz co-treated with procymidone co-treated with Linuron co-treated with the compound co-treated with Dichlorodiphenyl Dichloroethylene] results in decreased expression of EGF mRNA (PMID 25607892)
- [Dibutyl Phthalate co-treated with Diethylhexyl Phthalate co-treated with vinclozolin co-treated with prochloraz co-treated with procymidone co-treated with Linuron co-treated with the compound co-treated with Dichlorodiphenyl Dichloroethylene] results in decreased expression of EGFR mRNA (PMID 25607892)
- [cyproconazole co-treated with the compound co-treated with prochloraz] results in increased expression of EHHADH mRNA (PMID 29038839)
- [cyproconazole co-treated with the compound co-treated with prochloraz] results in increased expression of EIF2AK3 mRNA (PMID 29038839)
- [cyproconazole co-treated with the compound co-treated with prochloraz] results in increased expression of EP300 mRNA (PMID 29038839)
- [cyproconazole co-treated with the compound] results in increased expression of EPHX1 mRNA (PMID 29038839)
- [Dibutyl Phthalate co-treated with Diethylhexyl Phthalate co-treated with vinclozolin co-treated with prochloraz co-treated with procymidone co-treated with Linuron co-treated with the compound co-treated with Dichlorodiphenyl Dichloroethylene] results in increased expression of ERBB2 mRNA (PMID 25607892)
- [Dibutyl Phthalate co-treated with Diethylhexyl Phthalate co-treated with vinclozolin co-treated with prochloraz co-treated with procymidone co-treated with Linuron co-treated with the compound co-treated with Dichlorodiphenyl Dichloroethylene] results in decreased expression of ERBB3 mRNA (PMID 25607892)
- [Dibutyl Phthalate co-treated with Diethylhexyl Phthalate co-treated with vinclozolin co-treated with prochloraz co-treated with procymidone co-treated with Linuron co-treated with the compound co-treated with Dichlorodiphenyl Dichloroethylene] results in decreased expression of ERBB4 mRNA (PMID 25607892)
- [Dibutyl Phthalate co-treated with Diethylhexyl Phthalate co-treated with vinclozolin co-treated with prochloraz co-treated with procymidone co-treated with Linuron co-treated with the compound co-treated with Dichlorodiphenyl Dichloroethylene] results in increased expression of ERBB4 mRNA (PMID 25607892)
- [cyproconazole co-treated with the compound co-treated with prochloraz] results in increased expression of ERCC1 mRNA (PMID 29038839)
- [cyproconazole co-treated with the compound co-treated with prochloraz] results in increased expression of FAS mRNA (PMID 29038839)

Compound: epoxiconazole (MeSH C109476)
